Drug: Benazeprilat (USAN/INN)
KEGG drug D03077

## Properties
- Formula: C22H24N2O5
- Exact mass: 396.1685
- Mol weight: 396.44

## Efficacy
- Antihypertensive, Angiotensin-converting enzyme inhibitor

## Targets
- ACE (CD143)

## Pathways of the targets
- Renin-angiotensin system (hsa04614)

## Interactions
- Drug interaction

## Class
- Cardiovascular agent
- DG01925  Renin-angiotensin system inhibitor
- DG01501  Angiotensin-converting enzyme inhibitor
- DG03231  Antihypertensive
- DG01501  Angiotensin-converting enzyme inhibitor

## Classification
- Drug groups > Cardiovascular agent > DG01925  Renin-angiotensin system inhibitor > DG01501  Angiotensin-converting enzyme inhibitor
- Drug groups > Cardiovascular agent > DG03231  Antihypertensive > DG01501  Angiotensin-converting enzyme inhibitor
- Target-based classification of drugs > Peptidases and inhibitors > Metallo peptidases > Family M2 > ACE (CD143)
- Prodrugs [br08324.html]

## Comment
- Same as: C21541

## Cross-references
- CAS: 86541-78-8
- PubChem: 17397232
- ChEBI: 88200
- LigandBox: D03077
- J-GLOBAL: J227.999A
